# Docosahexaenoic acid
Organism: Homo sapiens

Receptors in cell-cell communication lists:
- FFAR1 (Free fatty acid receptor 1): listed by MEBOCOST, MetaLinksDB; metabolite receptor; metabolite activation
- FFAR4 (Free fatty acid receptor 4): listed by MEBOCOST, MetaLinksDB; metabolite receptor; metabolite binding; score 900; PMID 24005906
- KCNK10 (Potassium channel subfamily K member 10): listed by MetaLinksDB; metabolite activation
- PPARG (Peroxisome proliferator-activated receptor gamma): listed by MetaLinksDB; metabolite binding; score 800
- RXRA (Retinoic acid receptor RXR-alpha): listed by MetaLinksDB; metabolite binding; score 800